# The Cytochrome c Oxidase COX15 Assembly Protein (COX15) Family (TC 8.A.174)

Transporter Classification Database family. Class 8: Accessory Factors Involved in Transport; subclass 8.A: Auxiliary transport proteins. 6 transport systems.

8.A.174.1.1  Cytochrome c oxidase assembly protein, COX15, of 410 aas and 7 or 8 TMSs in a 1 + 3 + 1 + 3 TMS arrangement. A variant in the COX15 gene causes a fatal infantile cardioencephalomyopathy (Galvão de Oliveira et al. 2021). This protein is homologous but distantly related to a protein annotated as heme A synthase, CtaA (TC# 3.A.4.4.1; P12946).
Example: Cox15 of Homo sapiens
Protein: COX15 (Q7KZN9) - Heme A synthase COX15 - Homo sapiens (Human) - 8 TMS - Mitochondrion membrane / Multi-pass membrane protein

8.A.174.1.2  COX15/CtaA family protein of 334 aas and 8 TMSs in a 1 + 3 + 1 + 3 TMS arrangement.
Example: Cox15 protein of Legionella sainthelensi
Protein: WP_197718818.1 - COX15/CtaA family protein - Legionella sainthelensi - 8 TMS

8.A.174.1.3  COX15/CtaA family protein of 338 aas and 8 TMSs in a 1 + 3 + 1 + 3 TMS arrangement, suggesting the presence of two repeat units.
Example: COX15 family protein of Methylotenera versatilis
Protein: WP_047541184.1 - COX15/CtaA family protein - Methylotenera versatilis - 8 TMS

8.A.174.1.4  Uncharacterized protein of 325 aas and 8 TMSs in a 1 + 3 + 1 + 3 TMS arrangement.
Example: UP of Blastochloris viridis
Protein: TKW60335.1 - hypothetical protein DI628_08865 - Blastochloris viridis - 8 TMS

8.A.174.1.5  Uncharacterized protein of 448 aas and 12 TMSs in a 3 + 1 + 1 + 2 + 5 TMS arrangement.
Protein: HFO91905.1 - TPA: hypothetical protein ENR60_04190 - Phycisphaerales bacterium - 12 TMS

8.A.174.1.6  COX15/CtaA family protein of 352 aas and 8 TMSs in a 1 + 3 + 1 + 3 TMS arrangement.
Example: CtaA of Chloroflexi bacterium
Protein: MBT5252923.1 - COX15/CtaA family protein - Chloroflexi bacterium - 8 TMS